Reaction: a (5Z,8Z,11Z,14Z,17Z)-eicosapentaenoyl-containing glycerolipid + H2O = a glycerolipid + (5Z,8Z,11Z,14Z,17Z)-eicosapentaenoate
Not balanced or not checked.

The same reaction in each source database:
- MetaCyc: a [glycerolipid]-(5Z,8Z,11Z,14Z,17Z)-icosapentaenoate + H2O => (5Z,8Z,11Z,14Z,17Z)-icosapentaenoate + a glycerolipid + H+

Names: phospholipase A2
EC numbers: 3.1.1.4 (phospholipase A2)
Source identifiers: MetaCyc RXN-16139
MetaNetX MNXR119881
